Candidate Homo sapiens genes, from OCR of the figure and alias matching: IL12RB1, STAT3, STAT4, IL12RB2, IRF4, JAK2, STAT1, NAMA, IRF1, IL2RA
Candidate Mus musculus genes, from OCR of the figure and alias matching: Il12rb1, Stat3, Stat4, Irf4, Jak2, Stat1, Irf1, Il2ra

Caption: IL-12-related signaling pathway. IL-12 is unique in having the only heterodimeric cytokines, which are composed of an α-chain (p35) and a β-chain (p40). IL-12 signals via its receptor IL-12RB1 and IL-12RB2 are mediated by members of the JAK-STAT family which mediate the expression of downstream proteins, such as IL-21, IL-17A, IL-23R, IL-18R, IL-2Rα, T-bet and IFN-γ.
Paper: Antitumor Activities of Interleukin-12 in Melanoma. Wei Gao, et al. Cancers (Basel). 2022 Nov;14(22):5592. PMC9688694, F1
Pathway figure: Antitumor Activities of Interleukin-12 in Melanoma
